MNXR135625: nitrobenzene 1,2-dioxygenase

Reaction: nitrite (MNXM107) + catechol (MNXM731896) = nitrobenzene (MNXM5853) + O2 (MNXM735438)
Not balanced or not checked.
Compounds:
- nitrite (MNXM107; chebi:16301), NO2, charge -1, SMILES O=N[O-]
- catechol (MNXM731896; chebi:18135), C6H6O2, charge 0, SMILES OC1=CC=CC=C1O
- nitrobenzene (MNXM5853; chebi:27798), C6H5NO2, charge 0, SMILES O=[N+]([O-])C1=CC=CC=C1
- O2 (MNXM735438; chebi:15379), O2, charge 0, SMILES O=O
EC numbers: 1.14.-.-

The same reaction in each source database:
- ModelSEED rxn07520 (nitrobenzene 1,2-dioxygenase; R07706): O2 + 2 H+ + Nitrobenzol = Nitrite + Catechol
